MNXR160202: OXPTNDH 1

Reaction: glutarate + NADH = 5-oxopentanoate + NAD(+)
Not balanced or not checked.
Compounds:
- glutarate (MNXM1021; chebi:30921), C5H6O4, charge -2, SMILES O=C([O-])CCCC(=O)[O-]
- NADH (MNXM10; chebi:57945), C21H27N7O14P2, charge -2, SMILES NC(=O)C1=CN([C@@H]2O[C@H](COP(=O)([O-])OP(=O)([O-])OC[C@H]3O[C@@H](N4C=NC5=C4N=CN=C5N)[C@H](O)[C@@H]3O)[C@@H](O)[C@H]2O)C=CC1
- 5-oxopentanoate (MNXM1410; chebi:16120), C5H7O3, charge -1, SMILES O=CCCCC(=O)[O-]
- NAD(+) (MNXM8; chebi:57540), C21H26N7O14P2, charge -1, SMILES NC(=O)C1=CC=C[N+]([C@@H]2O[C@H](COP(=O)([O-])OP(=O)([O-])OC[C@H]3O[C@@H](N4C=NC5=C4N=CN=C5N)[C@H](O)[C@@H]3O)[C@@H](O)[C@H]2O)=C1

The same reaction in each source database:
- BiGG OXPTNDH_1 (OXPTNDH 1): Nicotinamide adenine dinucleotide - reduced + Glutarate = Nicotinamide adenine dinucleotide + 5-Oxopentanoate
